Lipid IV(A) biosynthesis in Francisella novicida

Class: Glycolipid biosynthesis

Sub-pathway: lipid IV(A) from (3R)-3-hydroxytetradecanoyl-[acyl-carrier-protein] and UDP-N-acetyl-alpha-D-glucosamine
Step 6 of 6: Tetraacyldisaccharide 4'-kinase, gene lpxK, UniProt Q47909, EC 2.7.1.130
  a lipid A disaccharide + ATP = a lipid IVA + ADP + H(+) [RHEA:67840]
  Function: Transfers the gamma-phosphate of ATP to the 4'-position of a tetraacyldisaccharide 1-phosphate intermediate (termed DS-1-P) to form tetraacyldisaccharide 1,4'-bis-phosphate (lipid IVA).
